Relations of Homo sapiens ACACA in HumanCyc, through Pathway Commons
These relations were computed from reaction records, so a cited paper may support only one of the underlying steps.

ACACA catalyses a step that follows the step catalysed by ABHD14B [PMID 20952656, 31478652]; ACAA1 [PMID 6766863, 11330072, 20952656]; ACAA2 [PMID 18371312, 20952656]; ACAT1 [PMID 5725512, 17371050, 20952656]; ACAT2 [PMID 15733928, 20952656]; ACLY [PMID 1371749, 2295639, 7732023, 9099716, 10677481, 16854592 and 15 more]; ACSS1 [PMID 20952656]; ACSS2 [PMID 7732023, 9099716, 10677481, 10843999, 12623130, 16854592 and 8 more]; ACSS3 [PMID 20952656]; ALDH1B1 [PMID 20952656]; ALDH3A1 [PMID 20952656]; ALDH3B1 [PMID 20952656]; ALDH3B2 [PMID 20952656]; ALDH6A1 [PMID 1527093, 10947204, 20952656]; HADHB [PMID 20952656]; HMGCL [PMID 8027038, 20952656]; HMGCLL1 [PMID 7732023, 9099716, 10677481, 16854592, 17223360, 18455495 and 8 more]; SCP2 [PMID 10706581, 20952656]; SLC4A10 [PMID 7732023, 9099716, 10362779, 10677481, 14722772, 16854592 and 9 more]; SLC4A5 [PMID 11788353, 20952656]; SLC4A8 [PMID 7732023, 9099716, 10362779, 10677481, 11133997, 14722772 and 10 more].
ACACA catalyses a step that precedes the step catalysed by ELOVL1 [PMID 7732023, 9099716, 10677481, 12371743, 16036915, 16854592 and 11 more]; ELOVL2 [PMID 7732023, 9099716, 10677481, 12371743, 16854592, 17223360 and 8 more]; ELOVL4 [PMID 7732023, 9099716, 10677481, 11138005, 15189125, 16036915 and 11 more]; ELOVL5 [PMID 7732023, 9099716, 10677481, 10970790, 12371743, 16854592 and 9 more]; ELOVL6 [PMID 7732023, 9099716, 10677481, 11567032, 16854592, 17223360 and 10 more]; ELOVL7 [PMID 7732023, 9099716, 10677481, 16854592, 17223360, 18455495 and 10 more]; FASN [PMID 2669958, 7567999, 7732023, 9099716, 10677481, 11756679 and 11 more]; MLYCD [PMID 10455107, 20952656].
ACACA controls consumption of acetyl-CoA(4-) [PMID 7732023, 9099716, 10677481, 16854592, 17223360, 18455495 and 6 more]; hydrogencarbonate [PMID 7732023, 9099716, 10677481, 16854592, 17223360, 18455495 and 6 more].
ACACA controls production of malonyl-CoA(5-) [PMID 7732023, 9099716, 10677481, 16854592, 17223360, 18455495 and 6 more].